L-methionine biosynthesis via de novo pathway in Leptospira meyeri

Class: Amino-acid biosynthesis

Sub-pathway: O-acetyl-L-homoserine from L-homoserine
Step 1 of 1: Homoserine O-acetyltransferase, gene metXA, UniProt P94891, EC 2.3.1.31
  L-homoserine + acetyl-CoA = O-acetyl-L-homoserine + CoA [RHEA:13701]
  Location: Cytoplasm
  Function: Transfers an acetyl group from acetyl-CoA to L-homoserine, forming acetyl-L-homoserine.
  Evidence for the pathway: by sequence model

Sub-pathway: L-homocysteine from O-acetyl-L-homoserine
Step 1 of 1: O-acetyl-L-homoserine sulfhydrylase, gene metY, UniProt P94890, EC 2.5.1.-
  O-acetyl-L-homoserine + hydrogen sulfide = L-homocysteine + acetate [RHEA:27822] PMID:12832650, PMID:9440513
  Cofactors: pyridoxal 5'-phosphate
  Regulation: Feedback inhibited at very high concentrations of methionine or S-adenosylmethionine.
  Function: Catalyzes the conversion of O-acetyl-L-homoserine (OAH) into homocysteine in the methionine biosynthesis pathway (PubMed:12832650, PubMed:9440513). Can also use O-succinyl-homoserine (OSH), although at low efficiency (PubMed:12832650).
  Evidence for the pathway: curator inference (PMID:9440513)
